Receptor: PPAPDC2
Organism: Homo sapiens

Ligands in cell-cell communication lists:
1. CALM1 (Calmodulin-1): listed by iTALK
2. CALM2 (Calmodulin-2): listed by iTALK
3. CALM3 (Calmodulin-3): listed by iTALK